# PAFAH1B1, platelet-activating factor acetylhydrolase 1b, regulatory subunit 1 (45kDa) (Homo sapiens)

Lipid-related gene in the LIPID MAPS Proteome Database (LMP001247). Gene ID 5048. UniProt P43034.

Synonyms: LIS1; LIS2; MDCR; MDS; PAFAH
Map Location: 17p13.3
Summary: This locus was identified as encoding a gene that when mutated or lost caused the lissencephaly associated with Miller-Dieker lissencephaly syndrome. This gene encodes the non-catalytic alpha subunit of the intracellular Ib isoform of platelet-activating factor acteylhydrolase, a heterotrimeric enzyme that specifically catalyzes the removal of the acetyl group at the SN-2 position of platelet-activating factor (identified as 1-O-alkyl-2-acetyl-sn-glyceryl-3-phosphorylcholine). Two other isoforms of intracellular platelet-activating factor acetylhydrolase exist: one composed of multiple subunits, the other, a single subunit. In addition, a single-subunit isoform of this enzyme is found in serum. [provided by RefSeq, Apr 2009]
Disease: Lissencephaly 1 (LIS1) [MIM
Disease: Miller-Dieker lissencephaly syndrome (MDLS) [MIM
Disease: Subcortical band heterotopia (SBH) [MIM
Function: Required for proper activation of Rho GTPases and actin polymerization at the leading edge of locomoting cerebellar neurons and postmigratory hippocampal neurons in response to calcium influx triggered via NMDA receptors. Non-catalytic subunit of an acetylhydrolase complex which inactivates platelet- activating factor (PAF) by removing the acetyl group at the SN-2 position (By similarity). Positively regulates the activity of the minus-end directed microtubule motor protein dynein. May enhance dynein-mediated microtubule sliding by targeting dynein to the microtubule plus end. Required for several dynein- and microtubule-dependent processes such as the maintenance of Golgi integrity, the peripheral transport of microtubule fragments and the coupling of the nucleus and centrosome. Required during brain development for the proliferation of neuronal precursors and the migration of newly formed neurons from the ventricular/subventricular zone toward the cortical plate. Neuronal migration involves a process called nucleokinesis, whereby migrating cells extend an anterior process into which the nucleus subsequently translocates. During nucleokinesis dynein at the nuclear surface may translocate the nucleus towards the centrosome by exerting force on centrosomal microtubules. May also play a role in other forms of cell locomotion including the migration of fibroblasts during wound healing. {ECO
Similarity: Belongs to the WD repeat LIS1/nudF family. {ECO
Similarity: Contains 1 LisH domain. {ECO
Similarity: Contains 7 WD repeats. {ECO
Subcellular Location: Cytoplasm, cytoskeleton. Cytoplasm, cytoskeleton, microtubule organizing center, centrosome. Cytoplasm, cytoskeleton, spindle {ECO
Subunit: Component of cytosolic PAF-AH IB, which is composed of PAFAH1B1 (alpha), PAFAH1B2 (beta) and PAFAH1B3 (gamma) subunits. Trimer formation is not essential for the catalytic activity of the enzyme which is contributed solely by the PAFAH1B2 (beta) and PAFAH1B3 (gamma) subunits. Interacts with IQGAP1, KATNB1 and NUDC. Interacts with DAB1 when DAB1 is phosphorylated in response to RELN/reelin signaling (By similarity). Can self-associate. Interacts with DCX, dynein, dynactin, NDE1, NDEL1 and RSN. Interacts with DISC1, and this interaction is enhanced by NDEL1. Interacts with ASUN. {ECO
Tissue Specificity: Fairly ubiquitous expression in both the frontal and occipital areas of the brain.
Reactome pathways: Regulation of PLK1 Activity at G2/M Transition; Separation of Sister Chromatids
GO function: dynactin binding (ISS); dynein binding (IDA); heparin binding (ISS); microtubule binding (ISS); phospholipase binding (ISS); phosphoprotein binding (ISS); protein homodimerization activity (ISS)
GO process: acrosome assembly (ISS); actin cytoskeleton organization (ISS); adult locomotory behavior (IMP); ameboidal cell migration (IEA); brain morphogenesis (IMP); cerebral cortex development (IMP); cerebral cortex neuron differentiation (IEA); corpus callosum morphogenesis (IMP); establishment of centrosome localization (IEA); establishment of mitotic spindle orientation (IMP); hippocampus development (ISS); layer formation in cerebral cortex (ISS); learning or memory (ISS); lipid catabolic process (IEA); microtubule-based process (IDA); microtubule cytoskeleton organization (ISS); microtubule organizing center organization (IMP); mitotic cell cycle (TAS); mitotic nuclear division (IEA); negative regulation of JNK cascade (IEA); negative regulation of neuron projection development (IEA); neuroblast proliferation (ISS); neuromuscular process controlling balance (IMP); neuron migration (IMP); nuclear envelope disassembly (IEA); nuclear migration (IEA); osteoclast development (IEA); platelet activating factor metabolic process (ISS); positive regulation of axon extension (IEA); positive regulation of cytokine-mediated signaling pathway (IEA); positive regulation of mitotic cell cycle (IEA); protein secretion (IEA); regulation of Rho GTPase activity (ISS); retrograde axon cargo transport (ISS); stem cell division (IEA); synaptic transmission (ISS); transmission of nerve impulse (ISS); vesicle transport along microtubule (ISS); G2/M transition of mitotic cell cycle (TAS)
GO component: astral microtubule (IDA); cell cortex (IDA); cell leading edge (IEA); centrosome (IDA); cytosol (ISS); extracellular vesicular exosome (IDA); growth cone (IEA); kinesin complex (IEA); kinetochore (IDA); membrane (IEA); microtubule associated complex (IDA); motile primary cilium (ISS); neuronal cell body (IEA); nuclear envelope (IDA); perinuclear region of cytoplasm (ISS)
Domains: Dynein_regulator_LIS1; G-protein beta WD-40 repeat; LisH dimerisation motif; LisH dimerisation motif, subgroup; WD40 repeat, conserved site; WD40-repeat-containing domain; WD40/YVTN repeat-like-containing domain; WD40_repeat